Regulator: TBPL2 (TATA-box binding protein like 2)
Species: Homo sapiens
Database: CollecTRI2
Regulator class: DNA-binding transcription factor
Content: signed links from curated resources and from text mining of abstracts (ExTRI2); counts in brackets are statements of an increase or a decrease

Activated targets (4):
- CDK1 (cyclin dependent kinase 1): ExTRI2; PMID 23291592
- CDKN2A (cyclin dependent kinase inhibitor 2A): ExTRI2; PMID 14983878
- CDC25A (cell division cycle 25A): ExTRI2; PMID 23291592
- MYOG (myogenin): ExTRI2 (2 up, 0 down); PMID 18851836

Repressed targets (1):
- TXN (thioredoxin): ExTRI2 (0 up, 4 down); PMID 11778846, 20172870, 14983878, 23291592

Targets with no sign in the literature, given a positive sign by the database's default rules (6):
- EOMES (eomesodermin): ExTRI2; PMID 32448362
- GSC (goosecoid homeobox): ExTRI2; PMID 32448362
- MIXL1 (Mix paired-like homeobox): ExTRI2; PMID 32448362
- POLI (DNA polymerase iota): ExTRI2; PMID 16721357
- TBX1 (T-box transcription factor 1): ExTRI2; PMID 32448362
- TFRC (transferrin receptor): ExTRI2; PMID 1612763
